SRP68
Organism: Homo sapiens

Complexes listed under this subunit:
1. SRP68 x2 [PDB; PDB:4p3f]
2. SRP19, SRP68 [PDB; PDB:4p3e]